Organism: Rattus norvegicus
Source: PhosphoSitePlus kinase-substrate dataset
Notation: residue and position, then seven residues on each side, with modifiable residues in lower case

Substrates (1):
- Mapk14 (mitogen activated protein kinase 14): T180 RHTDDEMtGyVATRW in Pkinase (in vivo, human kinase); Y182 TDDEMtGyVATRWYR in Pkinase (in vivo, human kinase)

Kinase: Map2k3 (mitogen activated protein kinase kinase 3)
